# toluene dioxygenase
EC 1.14.12.11
Class: Oxidoreductases > Acting on paired donors, with incorporation or reduction of molecular oxygen > With NADH or NADPH as one donor, and incorporation of two atoms of oxygen into the other donor
Systematic name: toluene,NADH:oxygen oxidoreductase (1,2-hydroxylating)
Also called: toluene 2,3-dioxygenase

[Reaction]
- toluene + NADH + H+ + O2 = (1S,2R)-3-methylcyclohexa-3,5-diene-1,2-diol + NAD+

[Reactions in KEGG]
- Trichloroethene + Oxygen + H2O + NADH + H+ <=> Glyoxylate + 3 Hydrochloric acid + NAD+ (R09151)
- Trichloroethene + Oxygen + 2 H2O + NADH + H+ <=> 2 Formate + 3 Hydrochloric acid + NAD+ (R09152)
- Toluene + Oxygen + NADH + H+ <=> Toluene-cis-dihydrodiol + NAD+ (R03559)

[Substrates]
- toluene; NADH; H+; O2

[Products]
- (1S,2R)-3-methylcyclohexa-3,5-diene-1,2-diol; NAD+

[Pathways]
- Toluene degradation (map00623)
- Chloroalkane and chloroalkene degradation (map00625)
- Metabolic pathways (map01100)
- Microbial metabolism in diverse environments (map01120)

[Comment]
- A system, containing a reductase which is an iron-sulfur flavoprotein (FAD), an iron-sulfur oxygenase, and a ferredoxin. Some other aromatic compounds, including ethylbenzene, 4-xylene and some halogenated toluenes, are converted into the corresponding cis-dihydrodiols.

[Orthologs]
- benzene/toluene/chlorobenzene dioxygenase subunit alpha (todC1, bedC1, K03268)
- benzene/toluene/chlorobenzene dioxygenase subunit beta (todC2, bedC2, K16268)

[History]
- EC 1.14.12.11 created 1992

[References]
- Renganathan V. Possible Involvement of Toluene-2,3-Dioxygenase in Defluorination of 3-Fluoro-Substituted Benzenes by Toluene-Degrading Pseudomonas sp. Strain T-12. Appl Environ Microbiol 55:330-334 (1989) PMID:16347845
- Subramanian V et al. Toluene dioxygenase: purification of an iron-sulfur protein by affinity chromatography. Biochem Biophys Res Commun 91:1131-9 (1979) PMID:526270
